MNXR183568: histidine--tRNA ligase

Reaction: L-histidine (MNXM1107769) + ATP (MNXM3) + a tRNAHis (MNXM90878) = diphosphate (MNXM11) + AMP (MNXM728294)
Not balanced or not checked.
Compounds:
- L-histidine (MNXM1107769; chebi:57595), C6H9N3O2, charge 0, SMILES [NH3+][C@@H](CC1=CNC=N1)C(=O)[O-]
- ATP (MNXM3; chebi:30616), C10H12N5O13P3, charge -4, SMILES NC1=NC=NC2=C1N=CN2[C@@H]1O[C@H](COP(=O)([O-])OP(=O)([O-])OP(=O)([O-])[O-])[C@@H](O)[C@H]1O
- a tRNAHis (MNXM90878; metacycM:HIS-tRNAs), C28H34N11O21P3*, charge -3, SMILES [*]OP(=O)([O-])OC[C@H]1O[C@@H](N2C=CC(N)=NC2=O)[C@H](O)[C@@H]1OP(=O)([O-])OC[C@H]1O[C@@H](N2C=CC(N)=NC2=O)[C@H](O)[C@@H]1OP(=O)([O-])OC[C@H]1O[C@@H](N2C=NC3=C(N)N=CN=C32)[C@H](O)[C@@H]1O
- diphosphate (MNXM11; chebi:33019), HO7P2, charge -3, SMILES [H]OP(=O)([O-])OP(=O)([O-])[O-]
- AMP (MNXM728294; chebi:456215), C10H12N5O7P, charge -2, SMILES NC1=NC=NC2=C1N=CN2[C@@H]1O[C@H](COP(=O)([O-])[O-])[C@@H](O)[C@H]1O
EC numbers: 6.1.1.21 (histidine--tRNA ligase)

The same reaction in each source database:
- ModelSEED rxn40608: ATP + L-Histidine + HIS-tRNAs = PPi + AMP
